MNXR171233: reaction in the MetaNetX namespace

Reaction: (9Z,12Z)-octadecadienoate (MNXM1108069) + di-(9Z,12Z)-octadecadienoylglycerol (MNXM742221) = 1,2,3-tri-(9Z,12Z)-octadecadienoylglycerol (MNXM85813) + H2O (WATER)
Not balanced or not checked.
Compounds:
- (9Z,12Z)-octadecadienoate (MNXM1108069; chebi:30245), C18H31O2, charge -1, SMILES CCCCC/C=C\C/C=C\CCCCCCCC(=O)[O-]
- di-(9Z,12Z)-octadecadienoylglycerol (MNXM742221; chebi:138658), C21H36O4*2, charge 0, SMILES [*]OCC(COC(=O)CCCCCCC/C=C\C/C=C\CCCCC)O[*]
- 1,2,3-tri-(9Z,12Z)-octadecadienoylglycerol (MNXM85813; chebi:75844), C57H98O6, charge 0, SMILES CCCCC/C=C\C/C=C\CCCCCCCC(=O)OCC(COC(=O)CCCCCCC/C=C\C/C=C\CCCCC)OC(=O)CCCCCCC/C=C\C/C=C\CCCCC
- H2O (WATER; mnx:WATER), H2O, charge 0, SMILES [H]O[H]

The same reaction in each source database:
- Rhea 59020: 1,2,3-tri-(9Z,12Z)-octadecadienoylglycerol + H2O = di-(9Z,12Z)-octadecadienoylglycerol + (9Z,12Z)-octadecadienoate + H(+)
